Pathway figure: A proposed model for amino acid–sensing mTORC1 signaling
Paper: Class III PI-3-kinase activates phospholipase D in an amino acid–sensing mTORC1 pathway. Mee-Sup Yoon, et al. J Cell Biol. 2011 Oct 31;195(3):435-447. PMC3206351, F10

Caption: A proposed model for amino acid–sensing mTORC1 signaling. Upon amino acid stimulation, two parallel pathways converge on the lysosome to activate mTORC1.
